# ykkC-yxkD regulon

Organism: Bradyrhizobium sp. BTAi1
Source: RegPrecise 3
Regulator type: RNA regulatory element
Size: 1 genes in 1 operons
Method: comparative genomics reconstruction; positions are relative to the first gene's start codon

Regulated operons:
Operon uctB
  Element: GAGTTGGCAGCTAGG... at -177 (score 88)
  uctB (BBta_0739): Urea carboxylase-related ABC transporter, periplasmic substrate-binding protein

Biological process: Multidrug resistance
Regulator family: RF00442
Regulog: ykkC-yxkD - Rhizobiales
